Biosynthetic pathway for the GABAergic neuroactive steroids measured herein (indicated in bold capitalized letters)
A History of Depression in Women is Associated with an Altered GABAergic Neuroactive Steroid Profile. Susan S. Girdler, et al. Psychoneuroendocrinology. ;37(4):543-553. PMC3233657, Figure 1

Biosynthetic pathway for the GABAergic neuroactive steroids measured herein (indicated in bold capitalized letters). Abbreviations – 3α,5α-THP: (3α,5α)-3-hydroxypregnan-20-one; 3α,5β-THP: (3α,5β)-3-hydroxypregnan-20-one; 3α,5α-THDOC: (3α,5α)-3,21-dihydroxypregnan-20-one; 3α,5β-THDOC: (3α,5β)-3,21-dihydroxypregnan-20-one; 3α,5α-A: (3α,5α)-3-hydroxyandrostan-17-one; 3α,5β-A: (3α,5β)-3-hydroxyandrostan-17-one; 5α-DHP: 5α-dihydroprogesterone; 5β-DHP: 5β-dihydroprogesterone; 5α-DHDOC: 5α-dihydrodeoxycorticosterone; 5β-DHDOC: 5β-dihydrodeoxycorticosterone; 5α-DHT: 5α-dihydrotestosterone; 5β-DHT: 5β-dihydrotestosterone; DHEA: dehydroepiandrosterone; HSD: hydroxysteroid dehydrogenase.

Possible Homo sapiens genes, matched automatically to the figure's text: CYP11B1, CYP21A2, CYP11A1, CYP17A1, DHRS9
